Regulon: Irr regulon
Species: Xanthobacter autotrophicus Py2
Database: RegPrecise 3
Biological process: Iron homeostasis
Effector: Heme
Regulator family: FUR
Regulator locus tag: Xaut_3845
Regulog: Irr - Rhizobiales
Regulator type: Transcription factor
Regulation mode: repressor
Size: 19 genes in 9 operons
Method: comparative genomics reconstruction; positions are relative to the first gene's start codon

Regulated operons:
Operon sufS2-sufB-sufC-sufD-sufS1-PF01883-PF00903
  Site: GATTTAGAATAATTCTAATCT at -158 (score 6)
  sufS2 (Xaut_4470): Cysteine desulfurase (EC 2.8.1.7)
  sufB (Xaut_4469): ABC transporter involved in Fe-S cluster assembly, permease protein
  sufC (Xaut_4468): ABC transporter involved in Fe-S cluster assembly, ATP-binding protein
  sufD (Xaut_4467): ABC transporter involved in Fe-S cluster assembly, permease protein
  sufS1 (Xaut_4466): Cysteine desulfurase (EC 2.8.1.7), SufS subfamily
  PF01883 (Xaut_4465): PaaD-like protein (DUF59) involved in Fe-S cluster assembly
  PF00903 (Xaut_4464): putative lactoylglutathione lyase
Operon bfd-bfr
  Site: TTTTTAGAAGCTTTCCAATTT at -34 (score 4.7)
  bfd (Xaut_3766): [2Fe-2S]-binding protein, bacterioferritin
  bfr (Xaut_3765): Bacterioferritin
Operon mbfA
  Site: ATATTAGAAATATTCTAATTT at -34 (score 5.3)
  mbfA (Xaut_2011): membrane-bound ferritin
Operon hmuT-hmuU-hmuV
  Site: AACTTTGAAAAAATCAAAACT at -56 (score 4.6)
  hmuT (Xaut_4192): Hemin ABC transporter, hemin-binding protein
  hmuU (Xaut_4193): Hemin ABC transporter, permease protein
  hmuV (Xaut_4194): Hemin ABC transporter, ATPase component
Operon fbpA-fbpB
  Site: TAATTGGAACGATTTCAAAGA at -149 (score 4.5)
  fbpA (Xaut_3764): Ferric iron ABC transporter, periplasmic protein
  fbpB (Xaut_3763): Ferric iron ABC transporter, permease protein
Operon PF00033
  Site: TTTTTAGAATGAATCAAAATA at -8 (score 5.2)
  PF00033 (Xaut_1186): cytochrome b561
Operon hmuR
  Site: AGTTTTGATTTTTTCAAAGTT at -221 (score 4.6)
  hmuR (Xaut_4191): TonB-dependent haem/haemoglobin receptor
Operon hmuP
  Sites: AGTATTGAATACTTCTAAACT at -78 (score 5.7); GATCTGGAGCGATTCAAAAAT at -19 (score 4.5)
  hmuP (Xaut_4550): Hemin ABC transporter, hemin uptake protein
Operon ftr1
  Sites: TGATTTGAACAATTCAAAACA at -238 (score 5.5); GTTTTGGAAATGTTCAAATCT at -125 (score 4.8)
  ftr1 (Xaut_3198): High-affinity Fe2+/Pb2+ permease
